Reaction: 3-(4-Hydroxyphenyl)pyruvate <-> 4-Hydroxy-enol-phenylpyruvate (SABIO-RK)
Pathways: Metabolic pathways; Tyrosine metabolism
KEGG Reaction: R03342
MetaNetX Reaction: MNXR137942
MetaCyc Reaction: RXN-19491

Bacillus subtilis: 2-hydroxymuconate tautomerase (EC 5.3.2.6), ywhB (P70994). Source: Kinetic and stereochemical analysis of YwhB, a 4-oxalocrotonate tautomerase homologue in Bacillus subtilis: mechanistic implications for the YwhB- and 4-oxalocrotonate tautomerase-catalyzed reactions (PMID 17902707).
  - 4-Hydroxy-enol-phenylpyruvate => 3-(4-Hydroxyphenyl)pyruvate; rate law Michaelis-Menten; recombinant; pH 7.3, 23 °C; concentration(unknown compound) 1.09 mg/ml, kcat/Km(4-Hydroxy-enol-phenylpyruvate) 2.6e+04 ± 4000 M^-1 s^-1, Km(4-Hydroxy-enol-phenylpyruvate) 0.00016 ± 2.2e-05 M, kcat 4.1 ± 0.4 s^-1
Bos taurus: phenylpyruvate tautomerase (EC 5.3.2.1), MIF (P80177). Source: The macrophage migration inhibitory factor MIF is a phenylpyruvate tautomerase (PMID 9395080).
  - 3-(4-Hydroxyphenyl)pyruvate => 4-Hydroxy-enol-phenylpyruvate; tissue lens; pH 6.2, 25 °C; Km(3-(4-Hydroxyphenyl)pyruvate) 0.0024 M, kcat/Km(3-(4-Hydroxyphenyl)pyruvate) 9.2e+04 M^-1 s^-1, Vmax 0.01833 mol s^-1 g^-1
Escherichia coli: Interconverting keto- and enol- groups (EC 5.3.2), pptA (P31992). Source: The crystal structure of YdcE, a 4-oxalocrotonate tautomerase homologue from Escherichia coli, confirms the structural basis for oligomer diversity (PMID 12356301).
  - 4-Hydroxy-enol-phenylpyruvate => 3-(4-Hydroxyphenyl)pyruvate; recombinant; pH 7.3, 23 °C; Km(4-Hydroxy-enol-phenylpyruvate) 0.00018 ± 2e-05 M, kcat/Km(4-Hydroxy-enol-phenylpyruvate) 1.2e+04 M^-1 s^-1, kcat 2.2 ± 0.2 s^-1